# Gamma-glutamyl hydrolase (gene GGH, UniProt Q92820, HMDBP03236, locus 8q12.3); also called Conjugase, GH, Gamma-Glu-X carboxypeptidase

Organism: Homo sapiens
Type: enzyme
EC: 3.4.19.9
Location: Melanosome; Lysosome; Secreted; extracellular space
General function: Involved in catalytic activity
Specific function: Hydrolyzes the polyglutamate sidechains of pteroylpolyglutamates. Progressively removes gamma-glutamyl residues from pteroylpoly-gamma-glutamate to yield pteroyl-alpha-glutamate (folic acid) and free glutamate. May play an important role in the bioavailability of dietary pteroylpolyglutamates and in the metabolism of pteroylpolyglutamates and antifolates.
Domains: Peptidase_C26 (PF07722)

## Reactions
reaction R04242 (experimental data)

## Pathways
Folate biosynthesis (map00790); Folate malabsorption, hereditary (SMP00724); Methotrexate Action Pathway (SMP00432); Methylenetetrahydrofolate Reductase Deficiency (MTHFRD) (SMP00543); One carbon pool by folate (map00670)

## Associated metabolites
Tetrahydrofolic acid; Tetrahydrofolyl-[Glu](n); Folic acid (PMID 16859665, 16945597, 17439143); Methotrexate (PMID 17586865); Tetrahydrofolyl-[Glu](2)

## Gene Ontology
Biological process: response to insulin stimulus; response to zinc ion; glutamine metabolic process; response to drug; response to ethanol
Cellular component: extracellular space; cytosol; lysosome; melanosome
Function: exopeptidase activity; omega peptidase activity; hydrolase activity; catalytic activity; peptidase activity, acting on l-amino acid peptides; peptidase activity
Molecular function: gamma-glutamyl-peptidase activity
Process: glutamine family amino acid metabolic process; cellular amino acid and derivative metabolic process; cellular amino acid metabolic process; metabolic process; glutamine metabolic process; cellular metabolic process

## References
PMID 15489334, PMID 17081065, PMID 12643545, PMID 8816764, PMID 10570974, PMID 10527932, PMID 11005824, PMID 11953431